Organism: Rhodopseudomonas palustris (strain BisB5)

Member: Bifunctional protein GlmU, gene glmU (RPD_2617), UniProt Q136Z3, EC 2.7.7.23, 2.3.1.157
  alpha-D-glucosamine 1-phosphate + acetyl-CoA = N-acetyl-alpha-D-glucosamine 1-phosphate + CoA + H(+) [RHEA:13725]
  N-acetyl-alpha-D-glucosamine 1-phosphate + UTP + H(+) = UDP-N-acetyl-alpha-D-glucosamine + diphosphate [RHEA:13509]
  Cofactors: Mg(2+)
  Location: Cytoplasm
  Evidence for the pathway: by sequence model
Member: UDP-3-O-acylglucosamine N-acyltransferase, gene lpxD (RPD_2848), UniProt Q136B3, EC 2.3.1.191
  a UDP-3-O-[(3R)-3-hydroxyacyl]-alpha-D-glucosamine + a (3R)-hydroxyacyl-[ACP] = a UDP-2-N,3-O-bis[(3R)-3-hydroxyacyl]-alpha-D-glucosamine + holo-[ACP] + H(+) [RHEA:53836]
  Function: Catalyzes the N-acylation of UDP-3-O-acylglucosamine using 3-hydroxyacyl-ACP as the acyl donor. Is involved in the biosynthesis of lipid A, a phosphorylated glycolipid that anchors the lipopolysaccharide to the outer membrane of the cell.
  Evidence for the pathway: by sequence model

Pathway: LPS lipid A biosynthesis (bacterial outer membrane biogenesis) in Rhodopseudomonas palustris (strain BisB5).
